Phosphatidylethanolamine biosynthesis in Azoarcus olearius

Class: Phospholipid metabolism

Sub-pathway: phosphatidylethanolamine from CDP-diacylglycerol
Step 2 of 2: Phosphatidylserine decarboxylase proenzyme, gene psd (azo3549), UniProt A1KBF9, EC 4.1.1.65
  a 1,2-diacyl-sn-glycero-3-phospho-L-serine + H(+) = a 1,2-diacyl-sn-glycero-3-phosphoethanolamine + CO2 [RHEA:20828]
  Cofactors: pyruvate
  Location: Cell membrane; Peripheral membrane protein
  Evidence for the pathway: by sequence model
